Valine, leucine and isoleucine biosynthesis in Corynebacterium tuberculostearicum
Subsystem of Corynebacterium tuberculostearicum strain DSM 44922 (BioModels MODEL2407310001), a genome-scale metabolic model of Corynebacterium tuberculostearicum. It holds 14 reactions and 11 genes.
The model assigns no subsystems; reactions are grouped by the KEGG pathway of their KEGG reaction, so a group may be only a fragment of its pathway.

- (R)-2,3-Dihydroxy-3-methylbutanoate => 3-Methyl-2-oxobutanoate + H2O in the cytosol. Dihydroxy-acid dehydratase (2,3-dihydroxy-3-methylbutanoate) (EC 4.2.1.9), encoded by WP_179386413.1.
- 3-Methyl-2-oxobutanoate + Acetyl-CoA + H2O => 3-Carboxy-3-hydroxy-4-methylpentanoate + CoA + H+ in the cytosol. 2-isopropylmalate synthase (EC 2.3.3.13), encoded by WP_179387279.1.
- 2-Isopropylmaleate + H2O <=> 3-Carboxy-3-hydroxy-4-methylpentanoate in the cytosol. 2-isopropylmalate hydratase (EC 4.2.1.33), encoded by WP_179386428.1 and WP_179386429.1.
- 2-Oxoglutarate + L-Valine <=> 3-Methyl-2-oxobutanoate + L-Glutamate in the cytosol. Valine transaminase (EC 2.6.1.42, 2.6.1.6), encoded by WP_179386737.1.
- 3-Methyl-2-oxobutanoate + L-Alanine <=> Pyruvate + L-Valine in the cytosol. Valine-pyruvate aminotransferase (EC 2.6.1.66), encoded by WP_179387426.1.
- 2-Oxobutanoate + H+ + Pyruvate => (S)-2-Aceto-2-hydroxybutanoate + CO2 in the cytosol. 2-aceto-2-hydroxybutanoate synthase (EC 2.2.1.6), encoded by WP_179386414.1 or WP_179386415.1.
- H+ + 2 Pyruvate => (S)-2-Acetolactate + CO2 in the cytosol. Acetolactate synthase (EC 2.2.1.6), encoded by WP_179386415.1 or (WP_179386414.1 and WP_179386415.1).
- 2-Oxoglutarate + L-Isoleucine <=> (S)-3-Methyl-2-oxopentanoate + L-Glutamate in the cytosol. Isoleucine transaminase (EC 2.6.1.42), encoded by WP_179386737.1.
- 2-Oxoglutarate + L-Leucine <=> 4-Methyl-2-oxopentanoate + L-Glutamate in the cytosol. Leucine transaminase (EC 2.6.1.42, 2.6.1.6, 2.6.1.67), encoded by WP_179386737.1.
- (R)-2,3-Dihydroxy-3-methylpentanoate => (S)-3-Methyl-2-oxopentanoate + H2O in the cytosol. Dihydroxy-acid dehydratase (2,3-dihydroxy-3-methylpentanoate) (EC 4.2.1.9), encoded by WP_179386413.1.
- 3-Carboxy-2-hydroxy-4-methylpentanoate + NAD+ => 3-Carboxy-4-methyl-2-oxopentanoate + H+ + NADH in the cytosol. 3-isopropylmalate dehydrogenase (EC 1.1.1.85), encoded by WP_179386417.1.
- 3-Carboxy-4-methyl-2-oxopentanoate + H+ => 4-Methyl-2-oxopentanoate + CO2 in the cytosol. 2-Oxo-4-methyl-3-carboxypentanoate decarboxylation (EC 1.1.1.85), spontaneous (no gene).
- 3-Carboxy-2-hydroxy-4-methylpentanoate <=> 2-Isopropylmaleate + H2O in the cytosol. 3-isopropylmalate dehydratase (EC 4.2.1.33), encoded by WP_179386428.1 and WP_179386429.1.
- L-Threonine => 2-Oxobutanoate + Ammonium in the cytosol. L-threonine deaminase (EC 4.3.1.19), encoded by WP_179386603.1 or WP_179386701.1.